Relations of Homo sapiens TOGARAM2 in Comparative Toxicogenomics Database, through Pathway Commons

TOGARAM2 is affected by Aflatoxin B2 alpha [PMID 30157460]; Lactic Acid [PMID 30851411]; Zinc deficiency [PMID 22171008]; aflatoxin B1 [PMID 30157460]; all-trans-retinoic acid [PMID 33167477]; benzo[a]pyrene [PMID 27901495, 30157460]; benzo[e]pyrene [PMID 30157460]; entinostat [PMID 27188386]; methapyrilene [PMID 30157460]; triclosan [PMID 30510588]; valproic acid [PMID 29154799].